# DNTTIP1-ZNF541-HDAC1-HDAC2 complex

Organism: Homo sapiens
Source: CORUM
Cell line: HEK293
Purification: anti tag coimmunoprecipitation
Reference: PMID 21573134

Subunits (4):
- ZNF541 (zinc finger protein 541): Zinc finger protein 541
- DNTTIP1 (deoxynucleotidyltransferase terminal interacting protein 1): Deoxynucleotidyltransferase terminal-interacting protein 1
- HDAC1 (histone deacetylase 1): Histone deacetylase 1
- HDAC2 (histone deacetylase 2): Histone deacetylase 2

Functions: histone deacetylase complex; histone deacetylase activity
